EC 3.1.2.31: dihydromonacolin L-[lovastatin nonaketide synthase] thioesterase

Class: Hydrolases (EC 3.-.-.-) > Acting on ester bonds (EC 3.1.-.-) > Thiolester hydrolases (EC 3.1.2.-)
Reaction catalysed:
- dihydromonacolin L-[lovastatin nonaketide synthase] + H2O = holo-[lovastatin nonaketide synthase] + dihydromonacolin L carboxylate + H(+)
Rhea reactions: dihydromonacolin L-[lovastatin nonaketide synthase] + H2O = holo-[lovastatin nonaketide synthase] + dihydromonacolin L carboxylate + H(+) (RHEA:11592)
Comments:
- Dihydromonacolin L acid is synthesized while bound to an acyl-carrier protein domain of EC 2.3.1.161.
- Since that enzyme lacks a thioesterase domain, release of the dihydromonacolin L acid moiety from the polyketide synthase requires this dedicated enzyme.
Pathways recorded on its proteins:
- Polyketide biosynthesis; lovastatin biosynthesis (3)

Swiss-Prot proteins (3 in 3 organisms):
- Aspergillus terreus: lovG (Q9Y7C9)
- Aspergillus terreus (strain NIH 2624 / FGSC A1156): lovG (Q0C8M2)
- Monascus pilosus (Red mold): mokD (Q3S2U0)
